Insulin-like growth factor type I (IGF-1R) signaling axis
Targeting of Insulin-Like Growth Factor Type 1 Receptor in Ewing Sarcoma: Unfulfilled Promise or a Promising Beginning?. Alan L. Ho, et al. J Clin Oncol. 2011 Dec 1;29(34):4581-4583. PMC3675677, F1

Insulin-like growth factor type I (IGF-1R) signaling axis. IGF-1R signaling is modulated by circulating IGF ligands (IGF 1-2) and IGF binding proteins (IGFBPs 1-6). IGF engagement of IGF-1R results in receptor autophosphorylation and activation of several downstream signaling cascades, including phosphatidylinositol 3-phosphate kinase (PI3K)/Akt/mammalian target of rapamycin (mTOR) pathway. Activation of mTOR complex 1 (TORC1) promotes mRNA translation and activates negative feedback signals to suppress upstream pathway signaling. 4EBP-1, eIF-4E-binding protein-1; eIF-4E, eukaryotic initiation factor 4E; Grb10, growth factor receptor-bound protein 10; IRS-1, insulin receptor substrate 1; PDK-1, phosphoinositide-dependent protein kinase 1; PIP2, phosphatidylinositol 4,5-bisphosphate; PIP3, phosphatidylinositol 3,4,5-triphosphate; PTEN, phosphatase and tensin homolog deleted on chromosome 10; RheB, Ras homolog enriched in brain; S6 kinase, p70 S6 kinase; S6 RP, S6 ribosomal protein; TSC1, hamartin; TSC2, tuberin.

Candidate Homo sapiens genes, from OCR of the figure and alias matching: PDK1, IRS1, IGF1R, PTEN, TSC2, TSC1, GRB10, RHEB, MTOR
